Text mining of the figure suggests these Homo sapiens genes: CXCL8, CXCL6, CXCL5, CXCL3, CXCL1, TGFBR1, IFNG, CD4

Caption: Keratinocyte-derived EVs modulate immune cells and promote inflammation in psoriasis. EVs released from keratinocytes treated with recombinant IL-17A (rIL-17A) and IL-23 (rIL-23) exhibit elevated levels of antimicrobial peptide (AMP) mRNAs, such as human β-defensin 2 (hBD2) and S100A12 [83]. Long-term IL-17A exposure further enhances β-defensin 2 expression and increases mRNA levels of neutrophil chemoattractants within EVs [82]. EVs from psoriasis-related, cytokine-treated keratinocytes can induce neutrophil extracellular trap formation (NETosis) in neutrophils [83]. Keratinocyte-derived EVs enriched with leucine-rich α-2-glycoprotein 1 (LRG1) promote M1 macrophage polarization via the TGFβR1 signaling pathway, leading to upregulation of pro-inflammatory genes [81]. EVs from inflamed keratinocytes transfer miR-381-3p to CD4+ T cells, promoting Th1 and Th17 polarization and thereby contributing to psoriasis progression [74]. ↑: Upregulation, activation, or increased expression, activity, or level
Paper: Extracellular Vesicles and Their Role in Skin Inflammatory Diseases: From Pathogenesis to Therapy. Xuan Lei, et al. Int J Mol Sci. 2025 Apr;26(8). PMC12027629, F1
Pathway figure: Keratinocyte-derived EVs modulate immune cells and promote inflammation in psoriasis
